ARHGAP27P2 (Homo sapiens): relations recorded in Comparative Toxicogenomics Database

ARHGAP27P2 is affected by benzo[a]pyrene [PMID 27901495].